EC 2.1.1.87: pyridine N-methyltransferase

Class: Transferases (EC 2.-.-.-) > Transferring one-carbon groups (EC 2.1.-.-) > Methyltransferases (EC 2.1.1.-)
Reaction catalysed:
- pyridine + S-adenosyl-L-methionine = N-methylpyridinium + S-adenosyl-L-homocysteine
Rhea reactions: pyridine + S-adenosyl-L-methionine = N-methylpyridinium + S-adenosyl-L-homocysteine (RHEA:16893)
